Pathway figure: Scheme of CD95 pathway
Paper: The Crosstalk of Apoptotic and Non-Apoptotic Signaling in CD95 System. Kamil Seyrek, et al. Cells. 2024 Nov;13(21). PMC11545656, F1
Possible Homo sapiens genes, matched automatically to the figure's text: FADD, BAX, BID, APAF1

Caption: Scheme of CD95 pathway. The CD95 signaling pathway is of crucial importance for the homeostasis of multicellular organisms. Binding of CD95L to the CD95 initiates the signaling pathway and leads to assembly of the death-inducing signaling complex (DISC). Ligand binding results in a conformational change of the intracellular death domain (DD), which leads to the recruitment of FADD via its DD. FADD comprises a death effector domain (DED) through which it recruits other DED-containing DISC core proteins that form the DED filaments. These DED proteins include procaspase-8 and the c-FLIP isoforms. While c-FLIPShort acts exclusively antiapoptotic, c-FLIPLong can act both proapoptotic and antiapoptotic. At the DISC, procaspase-8 can be activated both as a homodimer and as a procaspase-8/c-FLIPLong heterodimer and is cleaved to the heterotetrameric caspase-8. In type I cells, caspase-8 activation is sufficient to activate the effector caspases procaspase-3 and -7 and thus trigger apoptosis. In type II cells, amplification of the signal is necessary. In this case, caspase-8 cleaves BID to tBID, which in turn leads to permeabilization of the mitochondrial membrane and the release of cytochrome c. Cytochrome c, together with cytosolic APAF1 and procaspase-9, forms the apoptosome, which serves as a platform for caspase-9 activation. Caspase-9 activates the effector caspases and triggers apoptosis in type II cells. XIAP is an inhibitor of caspase-9 and the effector caspases. Through various stress signals, BAX and BAK are also able to permeabilize the mitochondrial membrane and trigger apoptosis in a CD95-independent manner. BCL-2 can inhibit BAX/BAK-mediated permeabilization. Figure created using BioRender.com, accessed on 26 September 2024
